FCHO1: innate immunity interactions
Curated in InnateDB. Organism: Homo sapiens.

- APP physically associates with FCHO1 (physical association). protein array, PMID 21832049